NFKB signal transduction
Targeting the ubiquitin proteasome pathway for the treatment of septic shock in patients. Jan Brun, et al. Crit Care. 2009;13(4):311-311. PMC2750148, F2

NF-κB signal transduction. Extracellular stimulation of microbial ligands such as lipolysaccharide trigger the canonical NF-κB pathway that leads to septic shock. Shortly after stimulation, a series of ubiquitination events occur that activate TAK1 and IKK complexes. This ultimately promotes IκBα phosphorylation and its subsequent proteolysis, thereby allowing the translocation of NF-κB into the nucleus where it promotes the transcription of its target genes. IKK = IκB kinase; JNK = c-Jun N-terminal kinase; MKK6 = Mitogen-activated protein kinase kinase 6; MyD88 = Myeloid differentiation primary response gene (88); NF = nuclear factor; TRAF = TNF-receptor-associated factor.

Automatic matches of the figure's words to Homo sapiens gene names (unchecked): MYD88, TRAF6, UBC, TAB2
Automatic matches of the figure's words to Mus musculus gene names (unchecked): Myd88, Traf6, Ubc, Tab2
